Relations of Homo sapiens BTRC in Comparative Toxicogenomics Database, through Pathway Commons
Pathway Commons computed the links between genes from records about chemicals. Many just mean that two genes share a chemical or a treatment in the cited papers.

BTRC controls expression of BAX [PMID 28867437]; PMAIP1 [PMID 35561756]; SP1 [PMID 28867437, 34963561, 35561756].
BTRC has its expression controlled by FOXP3 [PMID 28867437]; INS [PMID 28628672]; MAP2K1 [PMID 34963561]; MIR183 [PMID 28867437]; PPP2CA [PMID 28548306].
BTRC has its state changed by ADIPOQ [PMID 19081562, 26990689]; AKR1C3 [PMID 19010312, 20036328, 26990689]; BMP15 [PMID 22366471, 26990689]; BMP2 [PMID 23313114, 26990689]; CGA [PMID 19501113, 20378682, 22451503, 26990689]; CGB3 [PMID 8263139, 18191855, 19368227, 20130263, 22429990, 22461451 and 2 more]; CGB5 [PMID 8263139, 18191855, 19368227, 20130263, 22429990, 22461451 and 2 more]; CGB8 [PMID 8263139, 18191855, 19368227, 20130263, 22429990, 22461451 and 2 more]; COMT [PMID 15288375, 26990689]; CYP19A1 [PMID 9435150, 16024248, 16030167, 16054388, 16569475, 21259292 and 4 more]; CYP1A1 [PMID 26990689, 31374317]; CYP2C19 [PMID 9714305, 26990689]; ESR1 [PMID 16061840, 26990689]; ESRRA [PMID 20351196, 26990689]; FGF8 [PMID 26990689]; FGF9 [PMID 22798350, 26990689]; FSHB [PMID 8263139, 17028438, 18535249, 19081562, 19501113, 22067323 and 12 more]; GDF9 [PMID 22366471, 26990689]; HSD17B1 [PMID 16054388, 18855374, 26990689]; HSD17B12 [PMID 16166196, 17280614, 17641292, 26990689]; HSD17B2 [PMID 16054388, 26990689]; HSD17B4 [PMID 16054388, 26990689]; HSD17B7 [PMID 16054388, 26990689]; IGF1 [PMID 17656051, 19081562, 21239528, 21315524, 22798350, 23152920 and 2 more]; IGF2 [PMID 24055520, 26990689].
BTRC has its state changed by LHB [PMID 8263139, 19394185, 23433069, 26990689]; NAMPT [PMID 23315983, 26990689]; PRL [PMID 2943108, 12650681, 26990689]; SULT1E1 [PMID 26990689]; TGFB1 [PMID 18635743, 26990689]; TNF [PMID 16030167, 26990689].
BTRC is affected by (-)-epigallocatechin 3-gallate [PMID 22079256]; 17beta-estradiol [PMID 26990689]; 3-isobutyl-1-methyl-7H-xanthine [PMID 28628672]; 4,4'-sulfonyldiphenol [PMID 28628672]; Delta(9)-tetrahydrocannabinol [PMID 29691375]; Lactic Acid [PMID 30851411]; SB-202190 [PMID 28867437, 35561756]; acrolein [PMID 32699268]; actinomycin D [PMID 35561756]; aflatoxin B1 [PMID 30157460]; alpha-pinene [PMID 32699268]; benzo[a]pyrene [PMID 26238291, 27901495]; bisphenol A [PMID 31601247]; carbamazepine [PMID 25979313]; chloroquine [PMID 35561756]; daunorubicin [PMID 34963561]; dexamethasone [PMID 28628672]; fulvestrant [PMID 31601247]; hydroquinone [PMID 35561756]; indometacin [PMID 28628672]; lead(0) [PMID 19921347]; methotrexate [PMID 24449571]; methylmercury chloride [PMID 20061341, 28001369]; o-anisidine [PMID 28089782]; ozone [PMID 32699268].
BTRC is affected by potassium chromate [PMID 22079256]; quinacrine [PMID 28867437]; trichostatin A [PMID 28542535]; valproic acid [PMID 25979313]; venetoclax [PMID 35561756]; volatile organic compound [PMID 32699268].
BTRC is in a complex with CTNNB1; ESR1.